Reaction: Glycodeoxycholic acid 3-sulfate (MNXM1093009) + adenosine 3',5'-bisphosphate (MNXM1103458) = 3'-phosphoadenylyl sulfate (MNXM1104555) + Glycodeoxycholic Acid (MNXM1108523)
Not balanced or not checked.
Compounds:
- Glycodeoxycholic acid 3-sulfate (MNXM1093009; biggM:gdca3s)
- adenosine 3',5'-bisphosphate (MNXM1103458; chebi:58343), C10H11N5O10P2, charge -4, SMILES NC1=NC=NC2=C1N=CN2[C@@H]1O[C@H](COP(=O)([O-])[O-])[C@@H](OP(=O)([O-])[O-])[C@H]1O
- 3'-phosphoadenylyl sulfate (MNXM1104555; chebi:58339), C10H11N5O13P2S, charge -4, SMILES NC1=NC=NC2=C1N=CN2[C@@H]1O[C@H](COP(=O)([O-])OS(=O)(=O)[O-])[C@@H](OP(=O)([O-])[O-])[C@H]1O
- Glycodeoxycholic Acid (MNXM1108523; biggM:M01989), C26H43NO5, charge 0, SMILES C[C@H](CCC(=O)NCC(=O)O)C1CCC2C3CCC4C[C@H](O)CC[C@]4(C)C3C[C@H](O)[C@@]21C

The same reaction in each source database:
- BiGG: H+ + Adenosine 3',5'-bisphosphate + Glycodeoxycholic acid 3-sulfate = 3'-Phosphoadenylyl sulfate + Glycodeoxycholic Acid

Names: Glycodeoxycholic acid sulfotransferase

Source identifiers: BiGG GDCASULT
MetaNetX MNXR157541
